# 7alpha-Hydroxydehydrocostus lactone
KEGG compound C09476

## Properties
* Formula: C15H18O3
* Exact mass: 246.1256
* Mol weight: 246.30

## Classification
* Phytochemical compounds > Terpenoids > Sesquiterpenoids (C15) > Guaianolide

## Cross-references
* CAS: 64225-27-0
* PubChem: 11667
* KNApSAcK: C00003300
* NIKKAJI: J2.770.053E
